Organism: Dengue virus 2 Jamaica/1409/1983
EC: 3.4.21.91, 3.6.1.15, 3.6.4.13, 2.1.1.56, 2.1.1.57, 2.7.7.48
Specific function: Plays a role in virus budding by binding to the cell membrane and gathering the viral RNA into a nucleocapsid that forms the core of a mature virus particle. During virus entry, may induce genome penetration into the host cytoplasm after hemifusion induced by the surface proteins. Can migrate to the cell nucleus where it modulates host functions. Overcomes the anti-viral effects of host EXOC1 by sequestering and degrading the latter through the proteasome degradation pathway.Inhibits RNA silencing by interfering with host Dicer.Prevents premature fusion activity of envelope proteins in trans-Golgi by binding to envelope protein E at pH6.0. After virion release in extracellular space, gets dissociated from E dimers.Acts as a chaperone for envelope protein E during intracellular virion assembly by masking and inactivating envelope protein E fusion peptide. prM is the only viral peptide matured by host furin in the trans-Golgi network probably to avoid catastrophic activation of the viral fusion activity in acidic Golgi compartment prior to virion release. prM-E cleavage is inefficient, and many virions are only partially matured. These uncleaved prM would play a role in immune evasion.May play a role in virus budding. Exerts cytotoxic effects by activating a mitochondrial apoptotic pathway through M ectodomain. May display a viroporin activity.Binds to host cell surface receptor and mediates fusion between viral and cellular membranes. Envelope protein is synthesized in the endoplasmic reticulum in the form of heterodimer with protein prM. They play a role in virion budding in the ER, and the newly formed immature particle is covered with 60 spikes composed of heterodimer between precursor prM and envelope protein E. The virion is transported to the Golgi apparatus where the low pH causes dissociation of PrM-E heterodimers and formation of E homodimers. prM-E cleavage is inefficient, and many virions are only partially matured. These uncleaved prM would play a role in immune evasion.Involved in immune evasion, pathogenesis and viral replication. Once cleaved off the polyprotein, is targeted to three destinations: the viral replication cycle, the plasma membrane and the extracellular compartment. Essential for viral replication. Required for formation of the replication complex and recruitment of other non-structural proteins to the ER-derived membrane structures. Excreted as a hexameric lipoparticle that plays a role against host immune response. Antagonizing the complement function. Binds to the host macrophages and dendritic cells. Inhibits signal transduction originating from Toll-like receptor 3 (TLR3).Disrupts the host endothelial glycocalyx layer of host pulmonary microvascular endothelial cells, inducing degradation of sialic acid and shedding of heparan sulfate proteoglycans. NS1 induces expression of sialidases, heparanase, and activates cathepsin L, which activates heparanase via enzymatic cleavage. These effects are probably linked to the endothelial hyperpermeability observed in severe dengue disease.Component of the viral RNA replication complex that functions in virion assembly and antagonizes the host immune response.Required cofactor for the serine protease function of NS3. May have membrane-destabilizing activity and form viroporins (By similarity).Displays three enzymatic activities: serine protease, NTPase and RNA helicase. NS3 serine protease, in association with NS2B, performs its autocleavage and cleaves the polyprotein at dibasic sites in the cytoplasm: C-prM, NS2A-NS2B, NS2B-NS3, NS3-NS4A, NS4A-2K and NS4B-NS5. NS3 RNA helicase binds RNA and unwinds dsRNA in the 3' to 5' direction.Regulates the ATPase activity of the NS3 helicase activity. NS4A allows NS3 helicase to conserve energy during unwinding. Plays a role in the inhibition of the host innate immune response. Interacts with host MAVS and thereby prevents the interaction between DDX58 and MAVS. In turn, IFN-beta production is impaired. Interacts with host AUP1 which mediates induction of lipophagy in host cells and facilitates production of virus progeny particles (By similarity).Functions as a signal peptide for NS4B and is required for the interferon antagonism activity of the latter.Induces the formation of ER-derived membrane vesicles where the viral replication takes place. Inhibits interferon (IFN)-induced host STAT1 phosphorylation and nuclear translocation, thereby preventing the establishment of cellular antiviral state by blocking the IFN-alpha/beta pathway.Replicates the viral (+) and (-) RNA genome, and performs the capping of genomes in the cytoplasm. NS5 methylates viral RNA cap at guanine N-7 and ribose 2'-O positions. Besides its role in RNA genome replication, also prevents the establishment of cellular antiviral state by blocking the interferon-alpha/beta (IFN-alpha/beta) signaling pathway. Inhibits host TYK2 and STAT2 phosphorylation, thereby preventing activation of JAK-STAT signaling pathway (By similarity). May reduce immune responses by preventing the recruitment of the host PAF1 complex to interferon-responsive genes (By similarity).
Domains: FtsJ (PF01728), Flavi_DEAD (PF07652), Flavi_capsid (PF01003), Flavi_glycop_C (PF02832), Flavi_glycoprot (PF00869), Flavi_M (PF01004), Flavi_NS1 (PF00948), Flavi_NS2A (PF01005), Flavi_NS2B (PF01002), Flavi_NS4A (PF01350), Flavi_NS4B (PF01349), Flavi_NS5 (PF00972), Flavi_propep (PF01570), Peptidase_S7 (PF00949)

Gene Ontology
Biological process: suppression by virus of host type I interferon-mediated signaling pathway; fusion of virus membrane with host endosome membrane; clathrin-dependent endocytosis of virus by host cell; induction by virus of host autophagy; pore formation by virus in membrane of host cell; suppression by virus of host MAVS activity; suppression by virus of host STAT2 activity; suppression by virus of host TYK2 activity; virion attachment to host cell; protein oligomerization; viral RNA genome replication
Cellular component: host cell nucleus; host cell endoplasmic reticulum membrane; integral to membrane; virion membrane; viral capsid; host cell mitochondrion; viral envelope; host cell perinuclear region of cytoplasm; integral to membrane of host cell; extracellular region
Molecular function: ion channel activity; serine-type endopeptidase activity; RNA-directed RNA polymerase activity; structural molecule activity; mRNA (nucleoside-2'-O-)-methyltransferase activity; mRNA (guanine-N7-)-methyltransferase activity; protein dimerization activity; nucleoside-triphosphatase activity; double-stranded RNA binding; RNA helicase activity; ATP binding; metal ion binding

References
PMID 3388770, PMID 3024394, PMID 3803928, PMID 2741348, PMID 22285214

Protein: Genome polyprotein (UniProt P07564, HMDBP14231)